Vesicles
Organism: Homo sapiens
Source: HPA subcellular, main location

Members (1018):
AACS, ABCA13, ABCA2, ABCB9, ABCG8, ABHD14A, ABHD17A, ABHD6, ABT1, ACE, ACOT8, ACOX2, ACSBG1, ACSL1, ACSM5, ACY1, ADAM15, ADAM19, ADAM9, ADAMTS13, ADAMTS16, ADAMTS7, ADAMTSL1, ADAMTSL2, ADAMTSL3, ADCY5, ADCYAP1R1, ADGRE2, ADGRV1, ADHFE1, ADRA2B, AEBP1, AGFG1, AGMO, AGRP, AGTR1, AGTRAP, AGXT, AIFM2, AKAP3, AKAP7, ALCAM, ALG13, AMBN, AMBP, AMBRA1, AMHR2, AMIGO1, ANAPC1, ANKRD2
ANKRD27, ANKRD6, ANTXR1, ANXA8, ANXA8L1, AOAH, AP1M2, AP1S3, AP2A1, AP2A2, AP2B1, AP3B1, AP3S1, AP3S2, AP4B1, AP4S1, APBA3, APOA1, APOA4, APOE, APOL4, APPL2, AQP7, AQP7B, ARCN1, ARHGAP30, ARHGEF33, ARL4D, ARMH3, ARSK, ARV1, ASAP3, ASGR1, ASIP, ATG2A, ATG9A, ATP11A, ATP13A1, ATP6V0C, ATP6V0D2, ATP6V1B2, AZGP1, AZU1, B3GALNT1, B3GAT1, B3GNT2, B4GALT5, BAAT, BAG5, BAMBI
BBOX1, BBS2, BCAS1, BCL2L12, BCS1L, BICD1, BLOC1S4, BLOC1S5, BMP2, BMP7, BMP8A, BMP8B, BORCS8, BPIFB2, BSG, BTBD3, BTG2, BTN3A1, BZW1, C11orf91, C18orf32, C19orf84, C1GALT1C1, C1QL1, C1QL2, C1QL3, C1QL4, C1QTNF12, C1QTNF7, C1orf105, C1orf53, CA10, CAAP1, CAB39, CAB39L, CACNG4, CADPS, CALB1, CALN1, CAMLG, CAPN9, CARF, CAT, CAV2, CBS, CCDC122, CCDC32, CCDC93, CCKBR, CCN3
CCZ1, CCZ1B, CD14, CD24, CD27, CD276, CD320, CD40, CD63, CD82, CDC25B, CDH12, CEP295NL, CERK, CFH, CFHR1, CFHR3, CFP, CHGA, CHGB, CHP1, CHPT1, CHRDL2, CIMAP3, CITED4, CKLF, CLBA1, CLCN3, CLCN4, CLDN14, CLDN23, CLDN7, CLINT1, CLIP4, CLNK, CLPSL2, CLSTN2, CLTB, CLTCL1, CLUH, CMTM6, CNIH1, CNNM2, CNPY4, CNST, CNTF, COCH, COL12A1, COL14A1, COL22A1
COL26A1, COL4A2, COL4A3, COL5A1, COL8A1, COL9A2, COLGALT1, COMMD2, COMMD7, COMT, COPS2, CPLX1, CPLX2, CPM, CRB1, CRIPTO, CRIPTO3, CRISPLD2, CROT, CSF2, CSMD1, CSNK1G2, CT55, CTAG2, CTDSPL, CTNS, CTSA, CTSB, CTSC, CTSE, CTSF, CTSK, CTSS, CTSZ, CXCL5, CYB561A3, CYP17A1, CYP27C1, CYP2C18, CYP2C19, CYP2C8, CYP2C9, CYP4B1, DAB1, DACT3, DBH, DCUN1D4, DEFA5, DENND10, DENND6A
DERL3, DESI2, DGKA, DHRS13, DHRS4, DIO3, DKK3, DLG1, DMRTA1, DNAJC13, DNAJC16, DNAJC22, DNAJC5, DNASE1, DOLPP1, DPP7, DPT, DPY19L1, DPY19L4, DTD2, DTX4, DYNLT4, DYRK4, DZIP3, ECHDC1, EDA, EEA1, EEF2KMT, EGFL8, EIF4ENIF1, EIF5A2, ELANE, ELOC, EMP1, ENO4, ENTPD4, EPHX4, EPN2, EPN3, EPS15L1, EPS8L3, EREG, ERV3-1, ESM1, ESPN, ESR1, EVA1A, EXOC2, EXOC5, F11
F3, FAM114A2, FAM177A1, FAM180A, FAM220A, FAM3B, FAM43A, FAM72A, FAM72B, FAM72C, FAM72D, FAM86B1, FAM86B2, FAM98A, FANCD2OS, FAT2, FCGR1A, FCSK, FERMT3, FETUB, FGD6, FGF23, FGFRL1, FJX1, FPGT, FST, FSTL1, FSTL4, FTCDNL1, FUCA1, FUT4, FYCO1, FZD7, GAA, GABARAP, GABARAPL1, GAL3ST1, GALNT9, GARNL3, GASK1A, GCSH, GDE1, GDF10, GDF11, GDF6, GDF7, GDNF, GFPT2, GGH, GGT1
GGT7, GIGYF1, GIPR, GLB1, GLIPR1, GLIPR2, GLTPD2, GNAZ, GNL1, GNPDA1, GNPDA2, GOLGA6A, GOLGA6B, GOLGA6C, GOLGA6D, GOLT1B, GPHA2, GPHN, GPR137C, GPR17, GPR180, GPR65, GPRC5B, GRB10, GRK2, GRM1, GSAP, GSDMC, GTPBP2, GUCY2C, GULP1, GUSB, GYG1, HACL1, HAO1, HAPLN1, HAVCR1, HCK, HDHD2, HEATR4, HEBP1, HECTD4, HEG1, HEPACAM, HEXA, HIP1, HLA-DMA, HLA-DMB, HLA-DPA1, HMCN2
HP, HPR, HS3ST1, HS3ST3B1, HSD11B1L, HSD11B2, HSD17B13, HSD17B3, HTRA3, IAPP, IBSP, IDI2, IDUA, IFIT2, IGFBP3, IGFBP5, IGIP, IGSF10, IGSF8, IL20, IL20RB, IL27RA, IL6, INHA, INHBB, INHBE, INPP5F, INSIG1, INSL4, IQCC, IRAK1BP1, IRAK2, IRAK3, IRGQ, IST1, ITFG2, ITGA9, ITIH1, ITIH4, ITM2A, ITPKA, ITPR1, ITPR3, ITPRIP, JAG2, JAGN1, JKAMP, KCNAB1, KCNG1, KCNH1
KCNIP1, KCNIP2, KCNIP3, KCNIP4, KCNJ16, KCNK1, KCNT2, KDR, KIAA0319, KISS1, KITLG, KLK8, KLRC3, KLRG1, KRIT1, KRT25, L1TD1, L3HYPDH, LAMA5, LAMB2, LAMB3, LAMP2, LAMP3, LAMTOR4, LBH, LDAF1, LDLR, LDLRAD4, LEPR, LGMN, LHFPL3, LHFPL5, LMAN1, LMBRD1, LNP1, LNX2, LOXL4, LPL, LRG1, LRP1B, LRRC15, LRRC17, LRRC24, LRRC37A, LRRC37A2, LRRC37A3, LSM14B, LSM4, LTK, LY96
LZTS3, MAN1B1, MANBA, MANSC1, MAP3K15, MAP4K2, MAPK8IP3, MARCHF1, MARCHF3, MARVELD3, MAST1, MBOAT2, MDK, MEMO1, METAP1D, METTL23, METTL6, MEX3C, MFNG, MFSD14A, MFSD3, MFSD8, MGAM2, MGLL, MGRN1, MIA3, MITD1, MMD, MMP1, MMP2, MMP3, MMP8, MMRN2, MPO, MPV17L, MREG, MS4A6A, MS4A6E, MSMP, MSS51, MST1, MTFR2, MTMR1, MTMR2, MUC5AC, MUC5B, MVB12A, MYBPHL, MYCBPAP, MYMX
MYO16, MYOM3, MYT1L, NADSYN1, NAP1L3, NBR1, NDFIP2, NDNF, NDP, NECAP1, NECTIN2, NELL2, NEU1, NEURL2, NID1, NIF3L1, NKG7, NME6, NOX3, NOXA1, NOXRED1, NPL, NPPB, NREP, NRG3, NRSN2, NSUN7, NTF3, NTNG2, NTS, NUS1, NXPE3, NXPH3, NYAP1, OAZ1, OCC1, OCIAD1, OLFM3, OLFML3, ORM1, ORM2, OSBPL5, OVGP1, OXR1, P3H1, PAGE4, PAIP2, PAK3, PAQR4, PAQR5
PBLD, PBX4, PCDH20, PCDHA6, PCDHB14, PCDHB3, PCSK1N, PCSK2, PDCD6IP, PDE6D, PDE6G, PDE6H, PDGFB, PDGFRB, PENK, PEX11B, PEX2, PFAS, PGBD2, PGLYRP1, PGS1, PHF14, PHGR1, PHOSPHO2, PI15, PICALM, PIGP, PIK3CD, PITPNM2, PKN3, PLA2G4F, PLAC1, PLCH1, PLEK2, PLEKHM1, PLG, PLGLB1, PLOD1, PLPP5, PLPP7, PMAIP1, PMEPA1, PNOC, POR, PORCN, PPA1, PPIL6, PPIP5K2, PPM1J, PPM1N
PPP1R11, PPP1R15A, PPP1R21, PRCP, PRPS1, PRPS1L1, PRPS2, PRR15, PRRC1, PRSS1, PRSS2, PRSS27, PRSS3, PSAP, PSG11, PSMB8, PTGR2, PTGR3, PTGS2, PTPN9, PTPRA, PTPRD, PTPRN2, PUSL1, PXT1, QPRT, QRSL1, RAB11FIP1, RAB11FIP2, RAB12, RAB14, RAB17, RAB20, RAB30, RAB33A, RAB36, RAB3D, RAB40A, RAB40AL, RAB40B, RAB40C, RAB44, RAB5B, RABEPK, RABGGTB, RAMP2, RANBP6, RAPGEF1, RASA2, RASA4
RASA4B, RASL10B, RASSF10, RBMS3, RBSN, RC3H2, RDH5, RELL2, REX1BD, RFFL, RFT1, RGR, RGS17, RHBDF1, RHOBTB3, RLIG1, RNASE1, RNF135, RNF144A, ROS1, RRAS, RSPO1, RSU1, RTN2, RUNDC3A, RWDD2A, RYR3, S1PR1, SALL2, SAMD5, SAPCD1, SAYSD1, SBSN, SBSPON, SCAMP3, SCARB1, SCCPDH, SCG3, SCGB2A1, SDF2, SEC14L4, SEC23IP, SEC24C, SEC24D, SELPLG, SEMA3A, SEMA3D, SEMA3E, SEMA7A, SEPSECS
SERPINA1, SERPINA4, SERPINB5, SERPIND1, SERTM1, SEZ6L, SGK3, SH3RF1, SHROOM1, SIGLEC14, SIRPB1, SLAMF7, SLC12A1, SLC15A3, SLC16A6, SLC22A3, SLC23A2, SLC26A2, SLC26A7, SLC27A4, SLC28A2, SLC2A8, SLC30A2, SLC30A3, SLC35B2, SLC35F6, SLC38A9, SLC39A3, SLC39A5, SLC43A3, SLC45A3, SLC48A1, SLC49A4, SLC66A1, SLC6A12, SLC6A3, SLC7A11, SLC7A6, SLC9A6, SLC9A7, SLITRK5, SMIM17, SMIM3, SMIM5, SMIM8, SMU1, SMURF1, SNX16, SNX17, SNX21
SNX22, SNX24, SNX25, SNX27, SNX7, SNX8, SOHLH2, SPACA9, SPARC, SPCS2, SPEG, SPINK5, SPNS1, SPOCK1, SPON1, SPON2, SPOPL, SPPL2A, SPRYD7, SRR, SRRM5, SSTR1, ST3GAL2, ST3GAL5, ST6GALNAC5, STAM, STAM2, STARD3NL, STARD5, STEAP2, STK11IP, STMN2, STOML1, STPG3, STX16, STX1A, STX2, STX3, STX8, SULT2B1, SUSD4, SYBU, SYNDIG1, SYNPR, SYT13, SYT14, SYT6, SYTL4, TAC3, TAMALIN
TBC1D28, TBC1D3, TBC1D3B, TBC1D3C, TBC1D3D, TBC1D3E, TBC1D3F, TBC1D3G, TBC1D3H, TBC1D3I, TBC1D3K, TBC1D3L, TBC1D5, TBX4, TDRD10, TECPR1, TEPSIN, TEX36, TEX38, TFG, TGFA, TGFB2, TGFB3, TGFBR3L, TGFBRAP1, THBS3, THBS4, TIMP3, TIPRL, TLCD2, TLCD5, TLL1, TM9SF3, TMBIM1, TMC4, TMC7, TMED2, TMEM102, TMEM121B, TMEM131L, TMEM135, TMEM145, TMEM164, TMEM167A, TMEM178A, TMEM178B, TMEM181, TMEM184C, TMEM198, TMEM231
TMEM234, TMEM248, TMEM256, TMEM263, TMEM270, TMEM35A, TMEM39B, TMEM54, TMEM68, TMEM8B, TMEM9, TMTC4, TNFAIP8L2, TNFSF12, TNFSF14, TNXB, TP53I3, TPD52L2, TPK1, TPRA1, TPRG1L, TPSAB1, TRAF3IP3, TRAF7, TRAPPC14, TRAPPC5, TREM2, TRIM17, TRIM33, TRIM44, TRIM51, TRIM51G, TRIM7, TRIM72, TRIP10, TRPC1, TRPM3, TRUB1, TSGA13, TSPAN11, TSPAN14, TSPAN8, TTI1, TTL, TUFT1, TUSC1, TVP23A, TYR, TYRP1, UBIAD1
UBR1, UBTD1, UCN, UCN2, UGT1A6, ULBP3, UNC13B, UNC13C, URM1, USH1G, USP27X, USP40, USP6, USP9Y, VAC14, VAMP7, VAV2, VLDLR, VN1R1, VNN1, VPS25, VPS37D, VPS4B, VSTM1, WASH6P, WASHC1, WASHC2A, WASHC2C, WASHC3, WDFY2, WDR24, WDR38, WDR48, WDR72, WDTC1, WFDC10B, WNK3, WNT2, WNT2B, WNT3, WNT3A, WNT4, WNT5B, WNT9B, XAGE2, XAGE3, XKR4, YIPF6, YJU2B, ZBTB39
ZC3H10, ZCCHC18, ZCCHC3, ZDHHC13, ZDHHC14, ZG16B, ZNF132, ZNF229, ZNF266, ZNF37A, ZNF530, ZNF550, ZNF563, ZNF624, ZNF644, ZNF813, ZPR1, ZSWIM3